UTP and CTP dephosphorylation I

Source: MetaCyc pathway diagram

Processes:
1. H2O + UTP + gln + ATP => phosphate + 2 H+ + glu + ADP + CTP
   catalysed by: PyrG; CTP synthase 2; PyrG (needs or is activated by GTP, Mg2+) (inhibited by L-glutamate-5-semialdehyde, 2-thiouridine 5'-triphosphate, CTP, thiourea dioxide); CTP synthase 1
2. 2 H2O + CTP => 2 phosphate + 2 H+ + CMP
   catalysed by: apyrase; YtkD; apyrase [Golgi membrane]
3. CMP + H2O => cytidine + phosphate
   catalysed by: PhoA
4. UTP + 2 H2O => UMP + 2 phosphate + 2 H+
   catalysed by: apyrase [Golgi membrane]; CD39; YtkD; apyrase
5. UMP + H2O => uridine + phosphate
   catalysed by: TunG; PhoA

Identifier: PWY-7185
